Receptor: GJB4
Organism: Homo sapiens
Protein name: Gap junction beta-4 protein

Ligands in cell-cell communication lists:
1. Calcium: listed by MEBOCOST; metabolite channel
2. GJB4 (Gap junction beta-4 protein): listed by NeuronChatDB; Gap junction protein
3. Octanol: listed by MetaLinksDB; metabolite inhibition